A compound

[Properties]
Formula: C20H32
Exact mass: 272.2504
Mol weight: 272.47

[Reactions]
Geranylgeranyl diphosphate <=> this compound + Diphosphate (R10898, EC 4.2.3.150)

[Classification]
Lipids > PR  Prenol lipids > PR01 Isoprenoids > PR0104 C20 isoprenoids (diterpenes) > PR010419 Cembrane diterpenoids
Phytochemical compounds > Terpenoids > Diterpenoids (C20) > Cembrenes

This compound is Neocembrene.
KEGG compound C09140
Also called: Cembrene A; (R)-Cembrene A; (1E,5E,9E,12R)-1,5,9-Trimethyl-12-(propan-2-en-2-yl)cyclotetradeca-1,5,9-triene

[Cross-references]
CAS: 31570-39-5
PubChem: 11332
LIPIDMAPS: LMPR0104190001
KNApSAcK: C00003458
NIKKAJI: J18.005J
